Radiotherapy-mediated metabolic shifts within the TME
Radiotherapy elicits immunogenic cell death and metabolic shifts in the tumor microenvironment: implications for immunotherapy. Zi-Shan Hang, et al. Int J Med Sci. 2025;22(13). PMC12320787, F2

Radiotherapy-mediated metabolic shifts within the TME. Radiotherapy triggers tumor metabolic rewiring to enhance survival. Glycolysis fuels ATP, while PKM2 inactivation diverts intermediates to the PPP and SSP. Glutamine metabolism supports nucleotide and glutathione synthesis via GLS. Enhanced lipogenesis and lipid scavenging from stromal cells (e.g., CAFs and adipocytes) aid membrane repair. Tumor-secreted ROS and lactate suppresses immune activity, while stromal cells supply nutrients, fostering therapy resistance. Abbreviations: PKM2, pyruvate kinase M2; PPP, pentose phosphate pathway; SSP, serine synthesis pathway; GLS, glutaminolysis; CAF, cancer-associated fibroblast; ROS, reactive oxygen species

Possible Homo sapiens genes, matched automatically to the figure's text: FASN, GLS, SLC3A2, SLC7A11, SLC1A5
